SynGO synapse annotation of Mrtfb
Organism: Rattus norvegicus
Type: Gene Ontology causal activity model
Rationale: Figure 3: MKL2 (gene MRTFB) was detected in synaptic biochemical fractions prepared from rat brain homogenate. MKL2 was enriched in crude synaptic vesicle, synaptic membrane and PSD fractions as compared to P2 fraction. Figure 4: Immunostaining of mature cortical neuronal cultures showed endogenous MKL2 (gene MRTFB) was present in both presynapses (co-localization with synaptophysin/SYP) and dendritic spines (co-localization with PSD95/DLG4). There also seems to be ample non-synaptic staining and authors commented on this; "However, not all puncta stained with anti-MKL1 or anti-MKL2 antibodies colocalised with puncta stained with anti-PSD-95 or anti-synaptophysin antibodies.". Experimental description: Results, Figure 3 legend: "Detection of endogenous MKL1 and MKL2 protein in subcellular fractions of rat brains." antibody: "Generation of antibodies against MKL1 or MKL2 was as follows. The C-terminal regions of mouse MKL1 (333 amino acid residues) and mouse MKL2 (333 amino acid residues) proteins were bacterially expressed as maltose-binding protein (MBP) fusion proteins and purified using amylose-resin (New England Biolabs, Ipswich, MA, USA). MBP-MKL1 or MBP-MKL2 fusion proteins were conjugated with Freund's adjuvant and subcutaneously injected into guinea pigs five times at 2-week intervals. After sera were incubated with MBP to eliminate immunoglobulins against MBP, specific antibodies were further affinity-purified using MBP-MKL1 or MBP-MKL2 fusion proteins coupled to CNBr-activated Sepharose 4B (GE Healthcare)." shRNA from ref PMID:20709749 ; "The myc-tagged mouse MKL2 construct (Myc-MKL2) was generated as follows. Plasmid mKIAA1243 (carrying the MKL2 gene), provided by the KAZUSA DNA Institute (Chiba, Japan), was used as a template for site-directed mutagenesis with primer pairs (sense: 5'-GCAGGCTGTCGAATGAGATCTCATCGATAGCTCCAAG-3'; antisense: 5'-CTTGGAGCTATCGATGAGATCTCATTCGACAGCCTGC-3') to create a BglII site upstream of the initiation codon." gene nomenclature: "pLKO.1-MKL1/2 shRNA was a gift from Ron Prywes (Addgene plasmid # 27161)31. pLKO.1-MKL1/2 shRNA shows 100% similarity to rat MKL2 and 95% similarity to rat MKL1." Nucleotide blast for the Addgene plasmid (CATGGAGCTGGTGGAGAAGAA) confirms the targeted genes are Mrtfa and Mrtfb.
Gene products: Mrtfb

Annotated activities:
1. activity of Mrtfb [PMID 29335431]
   occurs in: presynapse (part of glutamatergic synapse (part of cerebral cortex)) [PMID 29335431]